TRAM-34
Type: chemical
Organism: Homo sapiens
Identifier: CHEBI:34990

Targets:
TRAM-34 (chemical) up-regulates KCNN4 by chemical activation. Other